Automatic matches of the figure's words to Mus musculus gene names (unchecked): Hif1a, Dpt, Nox4, Hk, pk, mct1

Caption: Reprogramming the metabolic process of glucose in lung cancer. In addition to HIF-1α pathway，PPARy and PI3K/AKT/mTOR signaling impair the activity of enzymes and transporters limiting metabolic reprogramming in NSCLC. In the cell, glucose is transported by glucose transporters (GLUT)1 and 4. Glycolysis begins with the phosphorylation of glucose by hexokinase (HK). In the cycle of pentose phosphate (PPP), glucose-6-phosphate is converted into nucleosides and NADPH by glucose-6-phosphate dehydrogenase (G6PD). Dephosphorylating PEP is accomplished by pyruvate kinase (PK) at the end of the glycolytic pathway to synthesize pyruvate and ATP. After that, pyruvate is turned into lactate by-lactate dehydrogenase (LDH). Lactate is delivered to the outside of the cell by monocarboxylate transporters (MCT) 1 and 4. During metabolism, pyruvate can be converted into acetyl coenzyme A (acetyl-CoA), which is following used by the tricarboxylic acid cycle in mitochondria to give rise to ATP and intermediate molecules that are essential to the biosynthesis of both lipids and amino acids. Figure created using BioRender.com
Paper: Impact of NSCLC metabolic remodeling on immunotherapy effectiveness. Lulu Lv, et al. Biomark Res. 2022;10:66. PMC9425942, F2
Pathway figure: Impact of NSCLC metabolic remodeling on immunotherapy effectiveness
